Text mining of the figure suggests these Homo sapiens genes: GRM1, GRM3, GRM7, GRIN2B, GRIA2, LSP1, PIAS1, SHANK1, SHANK2, SLC9A9

Caption: SN gene composition (nodes) and interactions (edges) are shown for: Meta-SN1 in the upper left corner with green edges (which includes GW and GATES modules, GNAZ* gene only present in GW); ADNI-GW SN3 in the bottom left corner with dark blue edges; ADNI-GW SN4 in the bottom right corner with blue edges and ADNI-GW SN7 in the upper right corner with light blue edges. Genes shared by at least 2 SNs are located at the center in bold font and cross interactions between genes inside each module are denoted by light grey edges. Node color represents the OR behavior in a gradient from green to red values (i.e. green: OR<1; red OR>1; white: OR = 1), denoting protection and risk, respectively. Similarly, node size is proportional to the –log10 p-value obtained from the meta-analysis (if absent, node size is the minimum). Triangle shaped nodes marks genes belonging to the glutamate signaling pathway GO term (GO:0007215); Diamond shaped nodes denotes genes belonging to KEGG Glutamatergic synapse pathway (hsa04724); Squares Square shaped nodes denotes genes belonging to both gene ontology term GO:0007215 and KEGG hsa04724 pathway.
Paper: Overrepresentation of Glutamate Signaling in Alzheimer's Disease: Network-Based Pathway Enrichment Using Meta-Analysis of Genome-Wide Association Studies. Eduardo Pérez-Palma, et al. PLoS One. 2014;9(4):e95413. PMC3995778, F4
Pathway figure: Overrepresentation of Glutamate Signaling in Alzheimer's Disease: Network-Based Pathway Enrichment Using Meta-Analysis of Genome-Wide Association Studies
